The DNA Nanopore (DnaNP) Family (TC 1.D.46)

Transporter Classification Database family. Class 1: Channels/Pores; subclass 1.D: Non-Ribosomally Synthesized Channels.

DNA Nanopores (DNPs) consist of artificial biological channels embedded in cell membranes that regulate ionic transport by responding to external stimuli such as pH, voltage, and molecular binding and could theoretically be involved in biosensing, drug delivery and ionic circuit construction (Harrell et al. 2004; Langecker et al. 2012; Langecker et al. 2014). Buchsbaum et al. 2014 described nanopores that can simultaneously respond to pH and transmembrane potential changes. DNA oligomers containing protonatable A and C bases are attached at the narrow opening of an asymmetric nanopore. Lowering the pH to 5.5 causes the positively charged DNA molecules to bind to other strands with negative backbones, thereby creating an electrostatic mesh that closes the pore to unprecedentedly high resistances of several tens of gigaohms. At neutral pH values, voltage switching causes the isolated DNA strands to undergo nanomechanical movement, as seen by a reversible current modulation. Buchsbaum et al. 2014 provided evidence that the pH-dependent reversible closing mechanism is robust and applicable to nanopores with inner pore diameters of up to 14 nm. The concept of creating an electrostatic mesh may be applied to other organic polymers. Some DNPs exhibit voltage switching between open (low voltage) and closed (high voltage) states (Seifert et al. 2014). The main ion conducting path has been shown to run through the membrane-spanning channel lumen (Seifert et al. 2014). DNA nanostructures with no backbone discontinuities form more stable conductive pores and insert into membranes with a higher efficiency than the equivalent nicked constructs (Morzy et al. 2021).

Self-assembled DNA nanostructures have been used to create man-made transmembrane channels in lipid bilayers. A DNA-tile structure with a subnanometer channel and cholesterol-tags for membrane anchoring has an outer diameter of 5 nm and a molecular weight of 45 kDa, the dimensions of synthetic nanostructures comparable to biological ion channels (Göpfrich et al. 2015). Because of its simple design, the structure self-assembles within a minute, making its creation scalable for applications in biology. Ionic current recordings demonstrate that the tile structures enable ion conduction through lipid bilayers and show gating and voltage-switching behavior. DNA-based membrane channels have openings much smaller than that of the archetypical six-helix bundle. Phosphorothioate-modified DNA nanopores are able to structurally mimic biological channels for molecular transport across live cell membranes (Lv et al. 2020). With its stable structure and small hollow size (<2 nm) as well as its ability to interact with the lipid molecules, this DNA nanopore could insert into cellular plasma membranes. This membrane-spanning channel could transport ions and antitumor drugs into neurons and cancer cells, respectively (Lv et al. 2020).

The structures of DNA channels and their conductance mechanisms were studied by Yoo and Aksimentiev 2015. They reported the results of molecular dynamics simulations that characterized the biophysical properties with atomic precision. While remaining stable, the local structures of the channels undergo considerable fluctuations, departing from the idealized design. The transmembrane ionic current flows both through the central pore of the channel as well as along the DNA walls and through the gaps in the DNA structure. They found that conductance depends on the membrane tension, making them suitable for force sensing applications. Electro-osmosis governs drug-like molecule transport (Aksimentiev 2015). Charged multipore systems allow for enhanced selectivity and permeability in nanoporous membranes (Shoemaker et al. 2024).

Ion conduction can be induced by a single DNA duplex that lacks a hollow central channel. Decorated with six porpyrin-tags, the duplex is designed to span lipid membranes. Combining electrophysiology measurements with all-atom molecular dynamics simulations, Göpfrich et al. 2016 elucidated the microscopic conductance pathway. Ions flow at the DNA-lipid interface as the lipid head groups tilt toward the amphiphilic duplex forming a toroidal pore filled with water and ions. Ionic current traces produced by the DNA-lipid channel show well-defined insertion steps, closures, and gating similar to those observed for traditional protein channels or synthetic pores. Ionic conductances obtained through simulations and experiments are in excellent quantitative agreement. The conductance mechanism with the smallest possible DNA-based ion channel offers a route to design a new class of synthetic ion channels with maximal simplicity.

Göpfrich et al. 2016 used DNA to build the largest synthetic pore in a lipid membrane to date, approaching the dimensions of the nuclear pore complex and increasing the pore-area and the conductance tenfold compared to previous man-made channels. In their design, nineteen cholesterol-tags anchor a megadalton funnel-shaped DNA origami porin in a lipid bilayer membrane. Confocal imaging and ionic current recordings revealed spontaneous insertion of the DNA porin into the lipid membrane, creating a transmembrane pore of tens of nanosiemens conductance. All-atom molecular dynamics simulations characterized the conductance mechanism at the atomic level and independently confirmed the DNA porins' large ionic conductance. DNA nanopores are used as probes for sensing in addition to using substrates for sequencing (Liu and Wu 2016).

DNA-based nanopores, synthetic biomolecular membrane pores whose geometry and chemical functionality can be tuned using the tools of DNA nanotechnology, make them promising molecular devices for applications in single-molecule biosensing and synthetic biology. Krishnan et al. 2016 introduced a large DNA membrane channel with an ≈4 nm diameter pore, which has stable electrical properties and spontaneously inserts into flat lipid bilayer membranes. Membrane incorporation is facilitated by a large number of hydrophobic functionalizations or, alternatively, streptavidin linkages between biotinylated channels and lipids. The channel displays an Ohmic conductance of ≈3 nS, consistent with its size, and allows electrically driven translocation of single-stranded and double-stranded DNA analytes. Using confocal microscopy and a dye influx assay, Krishnan et al. 2016 demonstrated the spontaneous formation of membrane pores in giant unilamellar vesicles. Pores can be created both in an outside-in and an inside-out configuration.

Joshi and Maiti 2017 engineered synthetic DNA nanopores through lipid bilayer membranes to access the interior of a cell and demonstrated the stability and dynamics of a tile-based 6-helix DNA nanotube (DNT) embedded in a POPC lipid bilayer. The head groups of the lipids close to the lumen cooperatively tilt towards the hydrophilic sugar-phosphate backbone of the DNA and form a toroidal structure around the patch of DNT protruding in the membrane. Transmembrane ionic current measurements revealed the I-V characteristics of the water filled DNT lumen in the tested lipid membrane. Simulations of the DNTs with ssDNA and dsDNA overhangs at the mouth of the pore showed gating effects with differences in the transmembrane ionic conductivities for open and closed state nanopores (Joshi and Maiti 2017). Functional and biomimetic nanostructures on and in lipid membranes (Wu et al. 2018) as well as the characterization and applications of biomimetic DNA nanotubes (Liu et al. 2018) have been reviewed.

A synthetic DNA nanopore can accommodate folded proteins. Transport of fluorescent proteins through single pores has been kinetically analysed to reveal an at least 20-fold higher speed for the electrically driven movement. These pores also allow a high diffusive flux of more than 66 molecules per second that can also be directed beyond equillibria (Diederichs et al. 2019). Vesicular fusogenic DNA nanopores can controllably open lipid membranes, depolarize the plasma membrane and induce apoptosis in cancer cells (Chen et al. 2019).

Thomsen et al. 2019 and Göpfrich et al. 2016 used DNA origami to create a synthetic 9 nm wide DNA nanopore, controlled by programmable, lipidated flaps and equipped with a size-selective gating system for the translocation of macromolecules. Successful assembly and insertion of the nanopore into lipid bilayers were validated by transmission electron microscopy (TEM), while selective translocation of cargo and the pore mechanosensitivity were studied using optical methods, including single-molecule, total internal reflection fluorescence (TIRF) microscopy. Size-specific cargo translocation and oligonucleotide-triggered opening of the pore were demonstrated, showing that the DNA nanopore can function as a real-time detection system for external signals, offering potential for a variety of highly parallelized sensing applications (Thomsen et al. 2019). Large size-selective DNA nanopores with sensing applications have been reported (Thomsen et al. 2019).

Ultrawide DNA origami pores in liposomes for transmembrane transport of macromolecules have been made (Fragasso et al. 2021). These DNA origami nanopores have an inner diameter as large as 30 nm. They developed methods to successfully insert these ultrawide pores into the lipid membrane of giant unilamellar vesicles (GUVs) by administering the pores concomitantly with vesicle formation in an inverted-emulsion cDICE technique. The reconstituted pores permited the transmembrane diffusion of large macromolecules, such as folded proteins, which demonstrates the formation of large membrane-spanning open pores. The pores are size selective, as dextran molecules with a diameter up to 28 nm can traverse the pores, whereas larger dextran molecules are blocked. By FRAP measurements and modeling of the GFP influx rate, we find that up to hundreds of pores can be functionally reconstituted into a single GUV. This technique bears potential for applications across different fields from biomimetics, to synthetic biology, to drug delivery (Fragasso et al. 2021).

Lanphere et al. 2022 used defined DNA blocks to rationally design a triggerable synthetic nanopore that integrates multiple functions of biological membrane proteins. Soluble triggers bind via molecular recognition to the nanopore components changing their structures and membrane position, which controls the assembly into a defined channel for efficient transmembrane cargo transport. Using ensemble, single-molecule, and simulation analysis, the activatable pore provides insight into the kinetics and structural dynamics of DNA assembly at the membrane interface. The triggered channel advances functional DNA nanotechnology and synthetic biology and will guide the design of controlled nanodevices for sensing, cell biological research, and drug delivery (Lanphere et al. 2022).

Designed and engineered protein and DNA nanopores can be used to sense and characterize single molecules and control transmembrane transport of molecular species. Designed biomolecular pores are usually less than 100 nm in length and are used primarily for transport across lipid membranes. Nanochannels that span longer distances could be used as conduits for molecules between nonadjacent compartments or cells. Li et al. 2022 designed micrometer-long, 7-nm-diameter DNA nanochannels that small molecules can traverse according to the laws of continuum diffusion. Binding DNA origami caps to channel ends eliminates transport and demonstrates that molecules diffuse from one channel end to the other rather than permeating through channel walls. These micrometer-length nanochannels can grow, form interconnects, and interface with living cells. Thus, construction of multifunctional, dynamic agents that control molecular transport has been achieved, opening up ways to study intercellular signaling and modulating molecular transport between synthetic and living cells (Li et al. 2022). Ethane group-modified DNA nanopores prolong the dwell time on live cell membranes for transmembrane transport (Li et al. 2023).

Xing et al. 2023 have created multi-stimuli and mechanoresponsive biomimetic channels with DNA nanotechnology. Their nanopores switch between open and closed states, whereby specific binding of DNA and protein molecules as stimuli locks the pores in the open state. Furthermore, the physical stimulus of high transmembrane voltage switches the pores into a closed state. In addition, the pore diameters are larger and more tuneable than those of the natural templates. These multi-stimuli responsive and mechanically actuated nanopores mimic several aspects of complex biological channels yet offer easier control over pore size, shape and stimulus response. Xing et al. 2023 expect these designer pores will be applicable in biosensing and synthetic biology.

Liu et al. 2025 reviewed the structural evolution of DNA nanopores across three phases: (1) early hybrid designs with solid-state platforms, (2) vertically-inserted nanopores in lipid bilayers, and (3) horizontally-arranged nanopores with advanced functionalities. They integrate this progression with critical insights into limitations-such as stability, scalability, and noise-while highlighting breakthroughs in single-molecule sensing and controlled transmembrane transport (Liu et al. 2025).